Caption: Metabolic landscape in the deep subsurface. Bubbles represent the gas in the fracture head space, with font size representing the relative abundance of the species. Radiolytic species are originated from the rock. Blue, yellow, and brown arrows, respectively, represent the N, S, and C metabolic pathways detected, with the large arrows representing the principal pathways and the smaller arrows representing the less expressed. CBB stands for Calvin–Benson–Bassham cycle, the dominant CO2 fixation pathway. Circles are numbered to show various microbial taxa and are colored based on their phylogenetic origins: 1 for Sulfuritalea- and Sulfuricella-like taxa, 2 for Thiobacillus- and Thauera-like taxa (class β-proteobacteria); 3 for Rhodospirillaceae (class α-proteobacteria); 4 for Ectothiorhodospiraceae, 5 for Methylococcaceae (class γ-proteobacteria); 6 for Brocadiaceae (phylum Planctomycetes); 7 for Desulfobulbaceae and Desulfovibrionaceae (class δ-proteobacteria); 8 for Bacillaceae, 9 for Peptococcaceae including Candidatus Desulforudis (phylum Firmicutes); 10 for ANME, 11 for methanogenic Methanosarcinaceae (phylum Euryarchaeota). Orange bars indicate S–N coupling due to the abundant autotrophic, sulfur-oxidizing, denitrifiers Sulfuritalea, Thauera, Thiobacillus, and Sulfuricella. Isotopic data () are given in rectangles.
Paper: An oligotrophic deep-subsurface community dependent on syntrophy is dominated by sulfur-driven autotrophic denitrifiers. Maggie C. Y. Lau, et al. Proc Natl Acad Sci U S A. 2016 Dec 6;113(49):E7927-E7936. PMC5150411, F2
Pathway figure: Metabolic landscape in the deep subsurface
